Signal transduction pathways initiated by IL‐29
Insights into IL‐29: Emerging role in inflammatory autoimmune diseases. Jia‐Min Wang, et al. J Cell Mol Med. 2019 Dec;23(12):7926-7932. PMC6850914, F1

Signal transduction pathways initiated by IL‐29. IL‐29, a heterodimeric cytokine, binds to receptor complex composed of IL‐28R1 and IL‐10R2. The induced Janus kinase/signal transduction and activator of transcription (JAK‐STAT) pathway leads to the activation of STAT1 and STAT2, and subsequently combines with IRF9 to form ISGF3 transcription factor complex. The formed complex transmits signalling to the nucleus. Similarly, the activating signalling was transmitted to the nucleus via mitogen‐activated protein kinase (MAPK), protein kinase B (Akt), nuclear factor‐kappa B (NF‐κB) and nuclear factor of activated T cell 1 (NFATc1) pathways, presenting the ability of antiviral protection, anti‐proliferative response and immune regulation

Automatic matches of the figure's words to Homo sapiens gene names (unchecked): JAK1, TYK2, STAT2, NFATC1, IRF9
